Biosynthesis of prostaglandins
Cooperation between Prostaglandin E2 and Epidermal Growth Factor Receptor in Cancer Progression: A Dual Target for Cancer Therapy. Federica Finetti, et al. Cancers (Basel). 2023 Apr;15(8). PMC10136831, F1

Biosynthesis of prostaglandins. Arachidonic acid (AA) is a phospholipid present in cell membranes and is liberated from the cellular membranes by cytoplasmic phospholipase A2 (PLA2). Free AA is converted to PGE2 through the COX pathway. AA is metabolized to the intermediate prostaglandin G2 (PGG2), which is then reduced to PGH2 by the peroxidase activity of COX. PGH2 is sequentially metabolized to PGE2 or other eicosanoids by specific synthases.

Possible Homo sapiens genes, matched automatically to the figure's text: MT-CO1, MT-CO2, PGF, PGD
